Organism: Escherichia coli K-12

## Transport
Cyanate: Periplasmic Space => Cytosol; transporter in Inner Membrane

## Function
Involved in transporter activity. This protein is part of an active transport system that transports exogenous cyanate into E.coli cells.

Enzyme or complex: cyanate transporter (Cyanate transport protein cynX, cynX, UniProt P17583)